Maf-S-cnc-Keap1 pathway
The transcription factor Maf-S regulates metabolic resistance to insecticides in the malaria vector Anopheles gambiae. Victoria A. Ingham, et al. BMC Genomics. 2017;18:669. PMC5577768, F1

Maf-S-cnc-Keap1 pathway. The binding of the ubiquitin ligase Keap1 to cnc results in proteasomal degradation of cnc in the absence of oxidative stress. Under oxidative stress conditions, proteolysis is blocked and cnc is released by Keap1, which translocates into the nucleus and binds to Maf-S. The cnc-Maf-S complex then binds to antioxidant response elements (ARE) in the genome, initiating transcription. Adapted from []
